Organism: Homo sapiens

Regulation collected from pathway and interaction resources:
BIRC6+RPS27A complex activates [this gene product] [SIGNOR; PMID 34199813]
BIRC6+UBA52 complex activates [this gene product] [SIGNOR; PMID 34199813]
BIRC6+UBB complex activates [this gene product] [SIGNOR; PMID 34199813]
BIRC6+UBC complex activates [this gene product] [SIGNOR; PMID 34199813]
RPS27A+UBE2A complex activates [this gene product] [SIGNOR; PMID 34199813]
RPS27A+UBE2B complex activates [this gene product] [SIGNOR; PMID 34199813]
RPS27A+UBE2C complex activates [this gene product] [SIGNOR; PMID 34199813]
RPS27A+UBE2D1 complex activates [this gene product] [SIGNOR; PMID 34199813]
RPS27A+UBE2D2 complex activates [this gene product] [SIGNOR; PMID 34199813]
RPS27A+UBE2D3 complex activates [this gene product] [SIGNOR; PMID 34199813]
RPS27A+UBE2D4 complex activates [this gene product] [SIGNOR; PMID 34199813]
RPS27A+UBE2E1 complex activates [this gene product] [SIGNOR; PMID 34199813]
RPS27A+UBE2E2 complex activates [this gene product] [SIGNOR; PMID 34199813]
RPS27A+UBE2E3 complex activates [this gene product] [SIGNOR; PMID 34199813]
RPS27A+UBE2G1 complex activates [this gene product] [SIGNOR; PMID 34199813]
RPS27A+UBE2G2 complex activates [this gene product] [SIGNOR; PMID 34199813]
RPS27A+UBE2H complex activates [this gene product] [SIGNOR; PMID 34199813]
RPS27A+UBE2I complex activates [this gene product] [SIGNOR; PMID 34199813]
RPS27A+UBE2J1 complex activates [this gene product] [SIGNOR; PMID 34199813]
RPS27A+UBE2J2 complex activates [this gene product] [SIGNOR; PMID 34199813]
RPS27A+UBE2K complex activates [this gene product] [SIGNOR; PMID 34199813]
RPS27A+UBE2L3 complex activates [this gene product] [SIGNOR; PMID 34199813]
RPS27A+UBE2L5 complex activates [this gene product] [SIGNOR; PMID 34199813]
RPS27A+UBE2L6 complex activates [this gene product] [SIGNOR; PMID 34199813]
RPS27A+UBE2M complex activates [this gene product] [SIGNOR; PMID 34199813]
RPS27A+UBE2N complex activates [this gene product] [SIGNOR; PMID 34199813]
RPS27A+UBE2NL complex activates [this gene product] [SIGNOR; PMID 34199813]
RPS27A+UBE2Q1 complex activates [this gene product] [SIGNOR; PMID 34199813]
RPS27A+UBE2Q2 complex activates [this gene product] [SIGNOR; PMID 34199813]
RPS27A+UBE2R2 complex activates [this gene product] [SIGNOR; PMID 34199813]
RPS27A+UBE2S complex activates [this gene product] [SIGNOR; PMID 34199813]
RPS27A+UBE2T complex activates [this gene product] [SIGNOR; PMID 34199813]
RPS27A+UBE2U complex activates [this gene product] [SIGNOR; PMID 34199813]
RPS27A+UBE2V1 complex activates [this gene product] [SIGNOR; PMID 34199813]
RPS27A+UBE2V2 complex activates [this gene product] [SIGNOR; PMID 34199813]
RPS27A+UBE2W complex activates [this gene product] [SIGNOR; PMID 34199813]
RPS27A+UBE2Z complex activates [this gene product] [SIGNOR; PMID 34199813]
UBA52+UBE2A complex activates [this gene product] [SIGNOR; PMID 34199813]
UBA52+UBE2B complex activates [this gene product] [SIGNOR; PMID 34199813]
UBA52+UBE2C complex activates [this gene product] [SIGNOR; PMID 34199813]
UBA52+UBE2D1 complex activates [this gene product] [SIGNOR; PMID 34199813]
UBA52+UBE2D2 complex activates [this gene product] [SIGNOR; PMID 34199813]
UBA52+UBE2D3 complex activates [this gene product] [SIGNOR; PMID 34199813]
UBA52+UBE2D4 complex activates [this gene product] [SIGNOR; PMID 34199813]
UBA52+UBE2E1 complex activates [this gene product] [SIGNOR; PMID 34199813]
UBA52+UBE2E2 complex activates [this gene product] [SIGNOR; PMID 34199813]
UBA52+UBE2E3 complex activates [this gene product] [SIGNOR; PMID 34199813]
UBA52+UBE2G1 complex activates [this gene product] [SIGNOR; PMID 34199813]
UBA52+UBE2G2 complex activates [this gene product] [SIGNOR; PMID 34199813]
UBA52+UBE2H complex activates [this gene product] [SIGNOR; PMID 34199813]
UBA52+UBE2I complex activates [this gene product] [SIGNOR; PMID 34199813]
UBA52+UBE2J1 complex activates [this gene product] [SIGNOR; PMID 34199813]
UBA52+UBE2J2 complex activates [this gene product] [SIGNOR; PMID 34199813]
UBA52+UBE2K complex activates [this gene product] [SIGNOR; PMID 34199813]
UBA52+UBE2L3 complex activates [this gene product] [SIGNOR; PMID 34199813]
UBA52+UBE2L5 complex activates [this gene product] [SIGNOR; PMID 34199813]
UBA52+UBE2L6 complex activates [this gene product] [SIGNOR; PMID 34199813]
UBA52+UBE2M complex activates [this gene product] [SIGNOR; PMID 34199813]
UBA52+UBE2N complex activates [this gene product] [SIGNOR; PMID 34199813]
UBA52+UBE2NL complex activates [this gene product] [SIGNOR; PMID 34199813]
UBA52+UBE2Q1 complex activates [this gene product] [SIGNOR; PMID 34199813]
UBA52+UBE2Q2 complex activates [this gene product] [SIGNOR; PMID 34199813]
UBA52+UBE2R2 complex activates [this gene product] [SIGNOR; PMID 34199813]
UBA52+UBE2S complex activates [this gene product] [SIGNOR; PMID 34199813]
UBA52+UBE2T complex activates [this gene product] [SIGNOR; PMID 34199813]
UBA52+UBE2U complex activates [this gene product] [SIGNOR; PMID 34199813]
UBA52+UBE2V1 complex activates [this gene product] [SIGNOR; PMID 34199813]
UBA52+UBE2V2 complex activates [this gene product] [SIGNOR; PMID 34199813]
UBA52+UBE2W complex activates [this gene product] [SIGNOR; PMID 34199813]
UBA52+UBE2Z complex activates [this gene product] [SIGNOR; PMID 34199813]
UBB+UBE2A complex activates [this gene product] [SIGNOR; PMID 34199813]
UBB+UBE2B complex activates [this gene product] [SIGNOR; PMID 34199813]
UBB+UBE2C complex activates [this gene product] [SIGNOR; PMID 34199813]
UBB+UBE2D1 complex activates [this gene product] [SIGNOR; PMID 34199813]
UBB+UBE2D2 complex activates [this gene product] [SIGNOR; PMID 34199813]
UBB+UBE2D3 complex activates [this gene product] [SIGNOR; PMID 34199813]
UBB+UBE2D4 complex activates [this gene product] [SIGNOR; PMID 34199813]
UBB+UBE2E1 complex activates [this gene product] [SIGNOR; PMID 34199813]
UBB+UBE2E2 complex activates [this gene product] [SIGNOR; PMID 34199813]
UBB+UBE2E3 complex activates [this gene product] [SIGNOR; PMID 34199813]
UBB+UBE2G1 complex activates [this gene product] [SIGNOR; PMID 34199813]
UBB+UBE2G2 complex activates [this gene product] [SIGNOR; PMID 34199813]
UBB+UBE2H complex activates [this gene product] [SIGNOR; PMID 34199813]
UBB+UBE2I complex activates [this gene product] [SIGNOR; PMID 34199813]
UBB+UBE2J1 complex activates [this gene product] [SIGNOR; PMID 34199813]
UBB+UBE2J2 complex activates [this gene product] [SIGNOR; PMID 34199813]
UBB+UBE2K complex activates [this gene product] [SIGNOR; PMID 34199813]
UBB+UBE2L3 complex activates [this gene product] [SIGNOR; PMID 34199813]
UBB+UBE2L5 complex activates [this gene product] [SIGNOR; PMID 34199813]
UBB+UBE2L6 complex activates [this gene product] [SIGNOR; PMID 34199813]
UBB+UBE2M complex activates [this gene product] [SIGNOR; PMID 34199813]
UBB+UBE2N complex activates [this gene product] [SIGNOR; PMID 34199813]
UBB+UBE2NL complex activates [this gene product] [SIGNOR; PMID 34199813]
UBB+UBE2Q1 complex activates [this gene product] [SIGNOR; PMID 34199813]
UBB+UBE2Q2 complex activates [this gene product] [SIGNOR; PMID 34199813]
UBB+UBE2R2 complex activates [this gene product] [SIGNOR; PMID 34199813]
UBB+UBE2S complex activates [this gene product] [SIGNOR; PMID 34199813]
UBB+UBE2T complex activates [this gene product] [SIGNOR; PMID 34199813]
UBB+UBE2U complex activates [this gene product] [SIGNOR; PMID 34199813]
UBB+UBE2V1 complex activates [this gene product] [SIGNOR; PMID 34199813]
UBB+UBE2V2 complex activates [this gene product] [SIGNOR; PMID 34199813]
UBB+UBE2W complex activates [this gene product] [SIGNOR; PMID 34199813]
UBB+UBE2Z complex activates [this gene product] [SIGNOR; PMID 34199813]
UBC+UBE2A complex activates [this gene product] [SIGNOR; PMID 34199813]
UBC+UBE2B complex activates [this gene product] [SIGNOR; PMID 34199813]
UBC+UBE2C complex activates [this gene product] [SIGNOR; PMID 34199813]
UBC+UBE2D1 complex activates [this gene product] [SIGNOR; PMID 34199813]
UBC+UBE2D2 complex activates [this gene product] [SIGNOR; PMID 34199813]
UBC+UBE2D3 complex activates [this gene product] [SIGNOR; PMID 34199813]
UBC+UBE2D4 complex activates [this gene product] [SIGNOR; PMID 34199813]
UBC+UBE2E1 complex activates [this gene product] [SIGNOR; PMID 34199813]
UBC+UBE2E2 complex activates [this gene product] [SIGNOR; PMID 34199813]
UBC+UBE2E3 complex activates [this gene product] [SIGNOR; PMID 34199813]
UBC+UBE2G1 complex activates [this gene product] [SIGNOR; PMID 34199813]
UBC+UBE2G2 complex activates [this gene product] [SIGNOR; PMID 34199813]
UBC+UBE2H complex activates [this gene product] [SIGNOR; PMID 34199813]
UBC+UBE2I complex activates [this gene product] [SIGNOR; PMID 34199813]
UBC+UBE2J1 complex activates [this gene product] [SIGNOR; PMID 34199813]
UBC+UBE2J2 complex activates [this gene product] [SIGNOR; PMID 34199813]
UBC+UBE2K complex activates [this gene product] [SIGNOR; PMID 34199813]
UBC+UBE2L3 complex activates [this gene product] [SIGNOR; PMID 34199813]
UBC+UBE2L5 complex activates [this gene product] [SIGNOR; PMID 34199813]
UBC+UBE2L6 complex activates [this gene product] [SIGNOR; PMID 34199813]
UBC+UBE2M complex activates [this gene product] [SIGNOR; PMID 34199813]
UBC+UBE2N complex activates [this gene product] [SIGNOR; PMID 34199813]
UBC+UBE2NL complex activates [this gene product] [SIGNOR; PMID 34199813]
UBC+UBE2Q1 complex activates [this gene product] [SIGNOR; PMID 34199813]
UBC+UBE2Q2 complex activates [this gene product] [SIGNOR; PMID 34199813]
UBC+UBE2R2 complex activates [this gene product] [SIGNOR; PMID 34199813]
UBC+UBE2S complex activates [this gene product] [SIGNOR; PMID 34199813]
UBC+UBE2T complex activates [this gene product] [SIGNOR; PMID 34199813]
UBC+UBE2U complex activates [this gene product] [SIGNOR; PMID 34199813]
UBC+UBE2V1 complex activates [this gene product] [SIGNOR; PMID 34199813]
UBC+UBE2V2 complex activates [this gene product] [SIGNOR; PMID 34199813]
UBC+UBE2W complex activates [this gene product] [SIGNOR; PMID 34199813]
UBC+UBE2Z complex activates [this gene product] [SIGNOR; PMID 34199813]
TP53 (Cellular tumor antigen p53) induces transcription of [this gene product] [ExTRI, NTNU.Curated; PMID 20543135]
Binding partners, no direction known: ACTN4 [HPRD, Lit-BM-17, SPIKE; PMID 10673389, 15772161, 16713569]; TRIM2 [HINT, HuRI, IntAct; PMID 33961781, 28514442, 32296183]; [this gene product] [HINT, HPRD, HuRI; PMID 11331580, 36481767]; UBE2D1 [HINT, HuRI; PMID 24393003, 36481767]

Intercellular roles and location: intracellular

Target: TRIM3
Identifier: O75382
Protein name: Tripartite motif-containing protein 3